N-(8'-hydroxygeranyl)-L-glutamate (cpd39524) in ModelSEED biochemistry

formula C15H24NO5, charge -1; SMILES C/C(=C\CC/C(C)=C/C[NH2+][C@@H](CCC(=O)[O-])C(=O)[O-])CO; InChIKey DIFCQUCKDCMGLZ-KCXYUNALSA-M

Synonyms: N-(8'-hydroxylgeranyl)-L-glutamate

MetaCyc CPD-22529; ChEBI 176971

Formed in:
- O2 + N-geranyl-L-glutamate + reduced [NADPH--hemoprotein reductase] <=> H2O + H+ + N-(8'-hydroxygeranyl)-L-glutamate + oxidized [NADPH--hemoprotein reductase] (rxn56476)
- O2 + Reduced flavin + N-geranyl-L-glutamate <=> H2O + H+ + Flavin + N-(8'-hydroxygeranyl)-L-glutamate (rxn58532)
Consumed in:
- O2 + N-(8'-hydroxygeranyl)-L-glutamate + reduced [NADPH--hemoprotein reductase] <=> 2 H2O + H+ + N-(8'-oxogeranyl)-L-glutamate + oxidized [NADPH--hemoprotein reductase] (rxn56477)
- O2 + Reduced flavin + N-(8'-hydroxygeranyl)-L-glutamate <=> 2 H2O + H+ + Flavin + N-(8'-oxogeranyl)-L-glutamate (rxn59747)